iAM_Pv461: Transport, chloroplast
Organism: Plasmodium vivax Sal-1
17 reactions and 2 genes.
The model file names no subsystems; reactions are grouped by the subsystem or pathway that their identifiers have in BiGG, VMH, KEGG or MetaCyc, so a group may be only a fragment of its pathway.

1. Glyceraldehyde 3-phosphate transport via triose-phosphate translocator (from chloroplast) (G3P_pi_thr)
   Glyceraldehyde 3-phosphate [cytosol] + Phosphate [chloroplast] <-> Glyceraldehyde 3-phosphate [chloroplast] + Phosphate [cytosol]
   Genes: PVX_079755 and PVX_097975

2. H2O transport, chloroplast (H2Oth)
   H2O [cytosol] <-> H2O [chloroplast]

3. Nadh transport, chloroplast (NADHth)
   NADH [cytosol] -> NADH [chloroplast]

4. NADPH transport (NADPHth)
   NADPH [chloroplast] <-> NADPH [cytosol]

5. NADP transport  by free diffusion, chloroplast (NADPth)
   NADP+ [cytosol] <-> NADP+ [chloroplast]

6. Nad transport, chloroplast (NADth)
   NAD+ [cytosol] <-> NAD+ [chloroplast]

7. S-adenosyl methionine transport from the cytosol to the plastid (AMETt_h)
   S-Adenosyl-L-methionine [cytosol] <-> S-Adenosyl-L-methionine [chloroplast]

8. CMP transport via diffusion, chloroplast (CMPth)
   CMP [cytosol] <-> CMP [chloroplast]

9. CO2 chloroplast transport (CO2th)
   CO2 [cytosol] <-> CO2 [chloroplast]

10. CoA transporter, chloroplast (COAth)
   CoA [cytosol] <-> CoA [chloroplast]

11. Coproporphyrinogen III transport from the cytosol to the chloroplast (CPPPG3t_h)
   Coproporphyrinogen III [cytosol] <-> Coproporphyrinogen III [chloroplast]

12. CTP transport via diffusion, chloroplast (CTPth)
   CTP [cytosol] <-> CTP [chloroplast]

13. Dimethylallyl-diphosphate transport (DMPPth)
   Dimethylallyl diphosphate [chloroplast] <-> Dimethylallyl diphosphate [cytosol]

14. Fatty acid transport (16:0) (FA160h)
   Hexadecanoate (n-C16:0) [chloroplast] <-> Hexadecanoate (n-C16:0) [cytosol]

15. Isopentenyl-diphosphate transport (IPDPth)
   Isopentenyl diphosphate [chloroplast] <-> Isopentenyl diphosphate [cytosol]

16. O2 transport (diffusion), chloroplast (O2thr)
   O2 [cytosol] <-> O2 [chloroplast]

17. Phosphoenolpyruvate:Pi antiporter, chloroplast (PEPPIth)
   Phosphoenolpyruvate [cytosol] + Phosphate [chloroplast] <-> Phosphoenolpyruvate [chloroplast] + Phosphate [cytosol]
   Genes: PVX_079755 and PVX_097975